Pathview analysis for KEGG (Kyoto Encyclopedia of Genes and Genomes) pathways
Identification of ferroptosis‐related genes involved in chronic obstructive pulmonary disease based on bioinformatics analysis. Xuejing Luan, et al. Animal Model Exp Med. 2025 Dec;8(12). PMC12884441, F5

Pathview analysis for KEGG (Kyoto Encyclopedia of Genes and Genomes) pathways. The diagram of KEGG enrichment analysis: (A) human cytomegalovirus infection; (B) IL‐17 signaling pathway

Candidate Homo sapiens genes, from OCR of the figure and alias matching: TF, TRADD, FADD, APP, BID, PROC, AN, IDE, CXCL1, CXCL2, MMP9, TH
